Data on one enzyme class from the literature (BRENDA) (part 5 of 14)
Reaction: ATP + L-leucine + tRNALeu = AMP + diphosphate + L-leucyl-tRNALeu

IC50:
- 0.0016 mM for ethyl 2-[(1-hydroxy-1,3-dihydro-2,1-benzoxaborol-6-yl)oxy]butanoate (pH 7.8, 37°C); Trypanosoma brucei [Ding 2011]
- 0.0021 mM for ethyl 2-[(1-hydroxy-1,3-dihydro-2,1-benzoxaborol-6-yl)oxy]-2-methylpropanoate (pH 7.8, 37°C); Trypanosoma brucei [Ding 2011]
- 0.0025 mM for 2-[(1-hydroxy-1,3-dihydro-2,1-benzoxaborol-6-yl)oxy]pentan-3-one (pH 7.8, 37°C); Trypanosoma brucei [Ding 2011]
- 0.0028 mM for ethyl 2-[(1-hydroxy-1,3-dihydro-2,1-benzoxaborol-6-yl)oxy]propanoate (pH 7.8, 37°C); Trypanosoma brucei [Ding 2011]
- 0.0029 mM for 3-[(1-hydroxy-1,3-dihydro-2,1-benzoxaborol-6-yl)oxy]heptan-4-one (pH 7.8, 37°C); Trypanosoma brucei [Ding 2011]
- 0.0035 mM for 3-[(1-hydroxy-1,3-dihydro-2,1-benzoxaborol-6-yl)oxy]pentan-2-one (pH 7.8, 37°C); Trypanosoma brucei [Ding 2011]
- 0.0035 mM for ethyl [(1-hydroxy-1,3-dihydro-2,1-benzoxaborol-6-yl)oxy]acetate (pH 7.8, 37°C); Trypanosoma brucei [Ding 2011]
- 0.0036 mM for methyl [(1-hydroxy-1,3-dihydro-2,1-benzoxaborol-6-yl)oxy]acetate (pH 7.8, 37°C); Trypanosoma brucei [Ding 2011]
- 0.0038 mM for 3-[(1-hydroxy-1,3-dihydro-2,1-benzoxaborol-6-yl)oxy]butan-2-one (pH 7.8, 37°C); Trypanosoma brucei [Ding 2011]
- 0.0045 mM for 3-[(1-hydroxy-1,3-dihydro-2,1-benzoxaborol-6-yl)oxy]-4-methylpentan-2-one (pH 7.8, 37°C); Trypanosoma brucei [Ding 2011]
- 0.005 mM for 3-[(1-hydroxy-1,3-dihydro-2,1-benzoxaborol-6-yl)oxy]-3-methylbutan-2-one (pH 7.8, 37°C); Trypanosoma brucei [Ding 2011]
- 0.0074 mM for tert-butyl [(1-hydroxy-1,3-dihydro-2,1-benzoxaborol-6-yl)oxy]acetate (pH 7.8, 37°C); Trypanosoma brucei [Ding 2011]
- 0.013 mM for 6-ethoxy-2,1-benzoxaborol-1(3H)-ol (pH 7.8, 37°C); Trypanosoma brucei [Ding 2011]
- 0.0158 mM for 6-(propan-2-yloxy)-2,1-benzoxaborol-1(3H)-ol (pH 7.8, 37°C); Trypanosoma brucei [Ding 2011]
- 0.0167 mM for ethyl 3-(1-hydroxy-1,3-dihydro-2,1-benzoxaborol-6-yl)propanoate (pH 7.8, 37°C); Trypanosoma brucei [Ding 2011]
- 0.0221 mM for 2,1-benzoxaborol-1(3H)-ol (pH 7.8, 37°C); Trypanosoma brucei [Ding 2011]
- 0.0256 mM for 6-[(2-fluorobenzyl)oxy]-2,1-benzoxaborol-1(3H)-ol (pH 7.8, 37°C); Trypanosoma brucei [Ding 2011]
- 0.0272 mM for 1-[(1-hydroxy-1,3-dihydro-2,1-benzoxaborol-6-yl)oxy]butan-2-one (pH 7.8, 37°C); Trypanosoma brucei [Ding 2011]
- 0.0306 mM for 6-(benzyloxy)-2,1-benzoxaborol-1(3H)-ol (pH 7.8, 37°C); Trypanosoma brucei [Ding 2011]
- 0.0308 mM for 1-[(1-hydroxy-1,3-dihydro-2,1-benzoxaborol-6-yl)oxy]pentan-2-one (pH 7.8, 37°C); Trypanosoma brucei [Ding 2011]
- 0.0309 mM for 2,1-benzoxaborole-1,6(3H)-diol (pH 7.8, 37°C); Trypanosoma brucei [Ding 2011]
- 0.0309 mM for 6-propoxy-2,1-benzoxaborol-1(3H)-ol (pH 7.8, 37°C); Trypanosoma brucei [Ding 2011]
- 0.0314 mM for 3-[(1-hydroxy-1,3-dihydro-2,1-benzoxaborol-6-yl)oxy]hexan-2-one (pH 7.8, 37°C); Trypanosoma brucei [Ding 2011]
- 0.0323 mM for 1-hydroxy-1,3-dihydro-2,1-benzoxaborol-6-yl cyclohexylcarbamate (pH 7.8, 37°C); Trypanosoma brucei [Ding 2011]
- 0.0417 mM for ethyl [(1-hydroxy-1,3-dihydro-2,1-benzoxaborol-6-yl)oxy](phenyl)acetate (pH 7.8, 37°C); Trypanosoma brucei [Ding 2011]
- 0.0431 mM for 1-hydroxy-1,3-dihydro-2,1-benzoxaborol-6-yl phenylcarbamate (pH 7.8, 37°C); Trypanosoma brucei [Ding 2011]
- 0.0543 mM for 6-butoxy-2,1-benzoxaborol-1(3H)-ol (pH 7.8, 37°C); Trypanosoma brucei [Ding 2011]
- 0.063 mM for 6-(quinolin-2-yloxy)-2,1-benzoxaborol-1(3H)-ol (pH 7.8, 37°C); Trypanosoma brucei [Ding 2011]
- 0.0676 mM for 1-[(1-hydroxy-1,3-dihydro-2,1-benzoxaborol-6-yl)oxy]-4-methylpentan-2-one (pH 7.8, 37°C); Trypanosoma brucei [Ding 2011]
- 0.0713 mM for 6-(2,2-dimethoxyethoxy)-2,1-benzoxaborol-1(3H)-ol (pH 7.8, 37°C); Trypanosoma brucei [Ding 2011]
- 0.0777 mM for N-ethyl-2-[(1-hydroxy-1,3-dihydro-2,1-benzoxaborol-6-yl)oxy]acetamide (pH 7.8, 37°C); Trypanosoma brucei [Ding 2011]
- 0.1 mM for 2-[3-[(1-hydroxy-1,3-dihydro-2,1-benzoxaborol-6-yl)oxy]propyl]-1H-isoindole-1,3(2H)-dione (above, pH 7.8, 37°C); Trypanosoma brucei [Ding 2011]
- 0.1 mM for 6-(2-methoxyethoxy)-2,1-benzoxaborol-1(3H)-ol (above, pH 7.8, 37°C); Trypanosoma brucei [Ding 2011]
- 0.1 mM for 6-(cyclohexylmethoxy)-2,1-benzoxaborol-1(3H)-ol (above, pH 7.8, 37°C); Trypanosoma brucei [Ding 2011]
- 0.1 mM for 6-(pyridin-2-ylmethoxy)-2,1-benzoxaborol-1(3H)-ol (above, pH 7.8, 37°C); Trypanosoma brucei [Ding 2011]
- 0.1 mM for 6-[(3-hydroxypentan-2-yl)oxy]-2,1-benzoxaborol-1(3H)-ol (above, pH 7.8, 37°C); Trypanosoma brucei [Ding 2011]
- 0.1 mM for [(1-hydroxy-1,3-dihydro-2,1-benzoxaborol-6-yl)oxy]acetaldehyde (above, pH 7.8, 37°C); Trypanosoma brucei [Ding 2011]
- 0.1 mM for [(1-hydroxy-1,3-dihydro-2,1-benzoxaborol-6-yl)oxy]acetic acid (above, pH 7.8, 37°C); Trypanosoma brucei [Ding 2011]
- 0.1 mM for N-tert-butyl-2-[(1-hydroxy-1,3-dihydro-2,1-benzoxaborol-6-yl)oxy]acetamide (above, I114pH 7.8, 37°C); Trypanosoma brucei [Ding 2011]
- 0.1 mM for tert-butyl [2-[(1-hydroxy-1,3-dihydro-2,1-benzoxaborol-6-yl)oxy]ethyl]carbamate (above, pH 7.8, 37°C); Trypanosoma brucei [Ding 2011]
- 0.209 mM for (2E)-3-(1-hydroxy-1,3-dihydro-2,1-benzoxaborol-6-yl)-1-phenylprop-2-en-1-one (pH 7.8, 37°C); Trypanosoma brucei [Ding 2011]
- 0.412 mM for (2E)-3-(1-hydroxy-1,3-dihydro-2,1-benzoxaborol-7-yl)-1-phenylprop-2-en-1-one (pH 7.8, 37°C); Trypanosoma brucei [Ding 2011]
- 0.541 mM for 7-(3-hydroxypropyl)-2,1-benzoxaborol-1(3H)-ol (pH 7.8, 37°C); Trypanosoma brucei [Ding 2011]
- 0.578 mM for ethyl (2E)-3-(1-hydroxy-1,3-dihydro-2,1-benzoxaborol-6-yl)prop-2-enoate (pH 7.8, 37°C); Trypanosoma brucei [Ding 2011]
- 0.688 mM for 6-(3-hydroxypropyl)-2,1-benzoxaborol-1(3H)-ol (pH 7.8, 37°C); Trypanosoma brucei [Ding 2011]
- 1 mM for (E)-[3-(1,3-dihydro-1-hydroxy-2,1-benzoxaborol-7-yl)]acrylic acid ethyl ester (above, pH 7.8, 37°C); Trypanosoma brucei [Ding 2011]
- 1 mM for ethyl 3-(1-hydroxy-1,3-dihydro-2,1-benzoxaborol-7-yl)propanoate (above, pH 7.8, 37°C); Trypanosoma brucei [Ding 2011]

KM:
- KM-values for hydrolytic editing of mischarged Ile-tRNALeu(GAG); Aquifex aeolicus [Zhao 2005]
- determination of dissociation constants of Zn2+ from LeuRS enzymes; Escherichia coli [Kumar 2015]
- dissociation constants of LeuRS and mutants from Escherichia coli for their cognate tRNAs. Reaction kinetics of EcLeuRS for Mycoplasma mobile MmtRNAUAALeu and mutant variants, kinetic constants of EcLeuRS, chimeric LeuRS and their mutants for tRNALeu in aminoacylation reaction and for AMP formation in the presence of Nva and MmtRNACAA, detailed overview; Escherichia coli [Yan 2015]
- dissociation constants of LeuRS and mutants from human cytoplasm for their cognate tRNAs; Homo sapiens [Yan 2015]
- equilibrium kinetics of wild-type and mutant enzymes, overview; Thermus thermophilus [Gudzera 2010]
- kcat/Km: 1 (ATP, wild-type), 1 (Leu, wild-type), 0.43 (ATP, mutant K587A), 0.42 (Leu, mutant K587A), 0.57 (ATP, mutant K588A), 0.37 (Leu, mutant K588A), 0.91 (ATP, mutant D603A), 0.94 (Leu, mutant D603A), 0.98 (ATP, mutant K606R), 0.99 (Leu, mutant K606R), 0.9 (ATP, mutant K606E), 0.99 (Leu, mutant K606E), 0.85 (ATP, mutant K606L), 0.98 (Leu, mutant K606L), 0.86 (ATP, mutant K606D), 0.83 (Leu, mutant K606D); Giardia intestinalis [Zhou 2008]
- kinetic constants of wild-type and D399A mutant of LeuRS in amino acid activation reaction with different amino acids, overview. Cytoplasmic LeuRS overexpressed in Escherichia coli exhibits the same kcat values as the one overexpressed in insect cells using in vitro transcribed tRNA; Homo sapiens [Chen 2011]
- kinetic origin of substrate specificity in post-transfer editing by leucyl-tRNA synthetase, single-turnover measurements, overview; Escherichia coli [Dulic 2018]
- kinetics of aminoacylation reaction of recombinant wild-type and mutant enzymes, and apparent kinetic parameters for hydrolytic editing of mischarged Met-tRNALeu, overview; Homo sapiens [Huang 2014]
- kinetics of chimeric mutants; Escherichia coli [Vu 2007]
- kinetics of mischarging and post-transfer editing activities, overview; Aquifex aeolicus [Zhu 2007]
- kinetics of recombinant His-tagged wild-type and mutant enzymes; Escherichia coli [Zhai 2007]
- kinetics of recombinant trunacted mutants, overview; Aquifex aeolicus [Ma 2006]
- kinetics of recombinant wild-type and mutant enzymes; Saccharomyces cerevisiae [Nawaz 2007]
- kinetics of wild-type and mutant enzymes, overview; Escherichia coli [Hsu 2006]
- prolyl-tRNA synthetase, ProRS, and LeuRS interaction kinetics; Methanothermobacter thermautotrophicus [Praetorius-Ibba 2007]
- steady-state leucine activation and aminoacylation kinetics of GlLeuRS and its mutants, overview; Giardia intestinalis [Zhou 2010a]
- substrate specificity with diverse tRNALeu isoacceptors and mutants; Haloferax volcanii [Soma 1999]
- turnover numbers for tRNALeu(UUR) variants; Homo sapiens [Sohm 2004]
- 0.000018 mM for tRNALeuUUR (human derived substrate, pH 7.0, 37°C, recombinant mutant L570K); Escherichia coli [Lue 2007]
- 0.0001 mM for tRNALeu; Saccharomyces cerevisiae [Lin 1975]
- 0.0001 mM for tRNALeu (37°C, pH 7.8, mutant enzyme N163A); Aquifex aeolicus [Zheng 2004]
- 0.00011 mM for tRNALeu (37°C, pH 7.8, mutant enzyme K238A); Aquifex aeolicus [Zheng 2004]
- 0.00012 mM for tRNAGAGLeu (pH 7.8, 37°C, recombinant mutant R703A); Pyrococcus horikoshii [Yan 2015]
- 0.00014 mM for tRNALeu (37°C, pH 7.8, mutant enzyme G237D); Aquifex aeolicus [Zheng 2004]
- 0.00016 mM for tRNALeuUUR (human derived substrate, pH 7.0, 37°C, recombinant wild-type enzyme); Escherichia coli [Lue 2007]
- 0.00018 mM for tRNALeu (37°C, pH 7.8, mutant enzyme L283F); Aquifex aeolicus [Zheng 2004]
- 0.0002 mM for tRNALeu (37°C, pH 7.8, wilde-type enzyme); Aquifex aeolicus [Zheng 2004]
- 0.0002 mM for tRNALeu (mutant R449K); Saccharomyces cerevisiae [Nawaz 2007]
- 0.0002 mM for tRNALeuCUN (Escherichia coli derived substrate, pH 7.0, 37°C, recombinant wild-type enzyme); Homo sapiens [Lue 2007]
- 0.00024 mM for tRNALeu (37°C, pH 7.8, mutant enzyme K160N); Aquifex aeolicus [Zheng 2004]
- 0.00025 mM for tRNALeu (37°C, pH 7.8, mutant enzyme Q234H); Aquifex aeolicus [Zheng 2004]
- 0.00029 mM for tRNALeu (37°C, pH 7.8, mutant enzyme N152A); Aquifex aeolicus [Zheng 2004]
- 0.0003 mM for tRNAGAGLeu (pH 7.8, 65°C, recombinant wild-type enzyme); Aquifex aeolicus [Yan 2015]
- 0.0003 mM for tRNALeu; Saccharomyces cerevisiae [Wright 1981]
- 0.0003 mM for tRNALeu from Aquifex aeolicus (aminoacylation reaction, pH 7.8, 60°C); Aquifex aeolicus [Xu 2002]
- 0.0003 mM for tRNALeuGAG (pH 6.8, 65°C, recombinant wild-type enzyme); Aquifex aeolicus [Ma 2006]
- 0.00031 mM for tRNAGAGLeu (pH 7.8, 65°C, recombinant mutant R98A); Aquifex aeolicus [Yan 2015]
- 0.00032 mM for tRNALeu(GAG) (65°C, recombinant His6-tagged enzyme); Aquifex aeolicus [Ling 2004]
- 0.00038 mM for tRNALeu (37°C, pH 7.8, mutant enzyme M159A); Aquifex aeolicus [Zheng 2004]
- 0.00038 mM for tRNALeu from Aquifex aeolicus (aminoacylation reaction, pH 7.8, 37°C); Aquifex aeolicus [Xu 2002]
- 0.00039 mM for tRNAGAGLeu (pH 7.8, 65°C, recombinant mutant R98E); Aquifex aeolicus [Yan 2015]
- 0.0004 mM for tRNALeu; Saccharomyces cerevisiae [Chirikjian 1973]
- 0.0004 mM for tRNALeuCUN (Escherichia coli derived substrate, pH 7.0, 37°C, recombinant wild-type enzyme); Escherichia coli [Lue 2007]
- 0.00044 mM for tRNAGAGLeu (pH 7.8, 37°C, recombinant mutant K692A); Pyrococcus horikoshii [Yan 2015]
- 0.00045 mM for tRNALeu(GAG) (65°C, wild-type enzyme); Aquifex aeolicus [Ling 2004]
- 0.0005 mM for tRNALeu (37°C, pH 7.8, mutant enzyme R94A); Aquifex aeolicus [Zheng 2004]
- 0.0005 mM for tRNALeu (mutant W445Y); Saccharomyces cerevisiae [Nawaz 2007]
- 0.00051 mM for tRNALeu (37°C, pH 7.8, mutant enzyme A156V); Aquifex aeolicus [Zheng 2004]
- 0.00052 mM for tRNAGAGLeu (pH 7.8, 37°C, recombinant mutant K698A); Pyrococcus horikoshii [Yan 2015]
- 0.00052 mM for tRNALeuA73 (wild-type tRNALeu, pH 7.5, 37°C); Haloferax volcanii [Soma 1999]
- 0.0006 mM for tRNAGAGLeu (pH 7.8, 37°C, recombinant mutant K699A); Pyrococcus horikoshii [Yan 2015]
- 0.0006 mM for tRNALeu (wild-type enzyme); Saccharomyces cerevisiae [Nawaz 2007]
- 0.00061 mM for tRNALeu (37°C, pH 7.8); Aquifex aeolicus [Xu 2004b]
- 0.00065 mM for tRNAGAGLeu (pH 7.8, 37°C, recombinant mutant K696A); Pyrococcus horikoshii [Yan 2015]
- 0.0007 mM for tRNALeu (mutant R451K); Saccharomyces cerevisiae [Nawaz 2007]
- 0.0007 mM for tRNALeu (wild-type enzyme); Escherichia coli [Zhai 2007]
- 0.00073 mM for tRNALeu (pH 7.5, 37°C, recombinant wild-type enzyme); Escherichia coli [Vu 2007]
- 0.00074 mM for tRNACAGLeu (pH 7.8, 37°C, recombinant wild-type enzyme); Homo sapiens [Yan 2015]
- 0.00075 mM for tRNAGAGLeu (pH 7.8, 65°C, recombinant mutant R94A); Aquifex aeolicus [Yan 2015]
- 0.00076 mM for tRNALeu from Escherichia coli (aminoacylation reaction, pH 7.8, 37°C); Aquifex aeolicus [Xu 2002]
- 0.00081 mM for tRNAGAGLeu (pH 7.8, 65°C, recombinant mutant R94A/R98A); Aquifex aeolicus [Yan 2015]
- 0.00081 mM for tRNAGAGLeu (pH 7.8, 65°C, recombinant mutant R94E); Aquifex aeolicus [Yan 2015]
- 0.00085 mM for tRNALeu (substrate from E. coli); Phaseolus vulgaris [Souciet 1982]
- 0.00088 mM for tRNAGAGLeu (pH 7.8, 65°C, recombinant mutant R94E/R98E); Aquifex aeolicus [Yan 2015]
- 0.0009 mM for tRNALeu (mutant V338A); Escherichia coli [Zhai 2007]
- 0.0011 mM for L-leucine; Aquifex aeolicus [Yao 2008b]
- 0.0011 mM for tRNALeu (mutant enzyme V910A, at pH 8.2 and 30°C); Mycobacterium tuberculosis [Hu 2013]
- 0.0011 mM for tRNALeu (wild type enzyme, at pH 8.2 and 30°C); Mycobacterium tuberculosis [Hu 2013]
- 0.0012 mM for tRNALeu (mutant E292K, pH 7.8, 37°C); Escherichia coli [Du 2003]
- 0.0012 mM for tRNALeu (mutant enzyme L964A, at pH 8.2 and 30°C); Mycobacterium tuberculosis [Hu 2013]
- 0.0012 mM for tRNALeuA35G (37°C, pH 7.8); Aquifex aeolicus [Xu 2004b]
- 0.0013 mM for L-leucine (ATP-diphosphate exchange reaction, pH 7.8, 37°C); Aquifex aeolicus [Xu 2002]
- 0.0013 mM for tRNALeu; Euglena gracilis [Imbault 1981]
- 0.0013 mM for tRNALeu (mutant enzyme Q915K, at pH 8.2 and 30°C); Mycobacterium tuberculosis [Hu 2013]
- 0.0013 mM for tRNALeu from Escherichia coli (recombinant enzyme complex, 55°C); Aquifex aeolicus [Gouda 2002b]
- 0.0013 mM for tRNALeu(UAA) (pH 7.5, 37°C, wild-type enzyme); Escherichia coli [Zhai 2005]
- 0.0013 mM for tRNALeu(UAA) (wild-type enzyme, aminoacylation); Escherichia coli [Mursinna 2004]
- 0.0014 mM for tRNALeu (37°C, pH 7.6, tRNALeu from calf liver, leucylation, DELTAChcLeuRS (a C-terminal 89-amino acid truncated enzyme form)); Homo sapiens [Ling 2005]
- 0.0014 mM for tRNALeu (mutant enzyme V910W, at pH 8.2 and 30°C); Mycobacterium tuberculosis [Hu 2013]
- 0.0014 mM for tRNALeu from Aquifex aeolicus (recombinant enzyme complex, 55°C); Aquifex aeolicus [Gouda 2002b]
- 0.0014 mM for tRNASer mutant (pH 7.5, 37°C); Haloferax volcanii [Soma 1999]
- 0.0015 mM for L-leucine (wild-type enzyme, aminoacylation); Escherichia coli [Mursinna 2004]
- 0.0015 mM for tRNALeu (aminoacylation reaction, wild-type enzyme, pH 7.8, 37°C); Escherichia coli [Chen 2000]
- 0.0015 mM for tRNALeu from Escherichia coli (aminoacylation reaction, pH 7.8, 60°C); Aquifex aeolicus [Xu 2002]
- 0.0015 mM for tRNALeu(UAA) (mutant enzyme T252V, aminoacylation); Escherichia coli [Mursinna 2004]
- 0.0015 mM for tRNALeuUUR (human derived substrate, pH 7.0, 37°C, recombinant mutant K600L); Homo sapiens [Lue 2007]
- 0.0015 mM for tRNAUAALeu (pH 7.8, 30°C, recombinant wild-type enzyme); Mesomycoplasma mobile [Yan 2015]
- 0.0016 mM for L-leucine (ATP-diphosphate exchange reaction, pH 7.8, 60°C); Aquifex aeolicus [Xu 2002]
- 0.0016 mM for L-leucine (mutant enzyme T252V, aminoacylation); Escherichia coli [Mursinna 2004]
- 0.0016 mM for tRNALeu (of Euglena gracilis); Euglena gracilis [Sarantoglou 1981]
- 0.0016 mM for tRNALeu (recombinant and native enzyme); Escherichia coli [Chen 1999]
- 0.0016 mM for tRNAUAALeu (pH 7.5, 37°C, recombinant wild-type enzyme); Escherichia coli [Yan 2015]
- 0.00167 mM for tRNALeu (full-length enzyme, pH 7.5, 37°C); Pyrococcus horikoshii [Fukunaga 2007]
- 0.0017 mM for tRNACAGLeu (pH 7.8, 37°C, recombinant mutant R668A); Homo sapiens [Yan 2015]
- 0.0017 mM for tRNALeu(UAA) (mutant enzyme T252S, aminoacylation); Escherichia coli [Mursinna 2004]
- 0.0017 mM for tRNALeuCUN (Escherichia coli derived substrate, pH 7.0, 37°C, recombinant mutant L570F); Escherichia coli [Lue 2007]
- 0.0017 mM for tRNALeuUUR (human derived substrate, pH 7.0, 37°C, recombinant mutant L570F); Escherichia coli [Lue 2007]
- 0.0017 mM for tRNAUAALeu (pH 7.8, 30°C, recombinant mutant K452A); Mesomycoplasma mobile [Yan 2015]
- 0.00179 mM for tRNALeu (truncation mutant DELTA911-913, pH 7.5, 37°C); Pyrococcus horikoshii [Fukunaga 2007]
- 0.0018 mM for tRNALeu (mutant enzyme R921K, at pH 8.2 and 30°C); Mycobacterium tuberculosis [Hu 2013]
- 0.0018 mM for tRNALeuCUN (Escherichia coli derived substrate, pH 7.0, 37°C, recombinant mutants K600L and K600R); Homo sapiens [Lue 2007]
- 0.0019 mM for tRNALeu (37°C, pH 7.6, tRNALeu from calf liver, leucylation, full-length enzyme); Homo sapiens [Ling 2005]
- 0.0019 mM for tRNALeu (mutant enzyme Q915A, at pH 8.2 and 30°C); Mycobacterium tuberculosis [Hu 2013]
- 0.0019 mM for tRNAUAALeu (pH 7.8, 30°C, recombinant mutant K452E); Mesomycoplasma mobile [Yan 2015]
- 0.002 mM for Ile-tRNALeu (mutant enzyme R185E, in 100 mM HEPES (pH 7.8), 10 mM MgCl2, at 37°C); Escherichia coli [Tan 2013]
- 0.002 mM for L-leucine (mutant enzyme T252S, aminoacylation); Escherichia coli [Mursinna 2004]
- 0.002 mM for tRNAGAGLeu (pH 7.8, 37°C, recombinant wild-type enzyme); Pyrococcus horikoshii [Yan 2015]
- 0.002 mM for tRNALeu (pH 7.5, 37°C, recombinant LS-domain deletion mutant); Escherichia coli [Vu 2007]
- 0.002 mM for tRNALeuCUN (Escherichia coli derived substrate, pH 7.0, 37°C, recombinant mutant L570R); Escherichia coli [Lue 2007]
- 0.0021 mM for Ile-tRNALeu (wild type enzyme, in 100 mM HEPES (pH 7.8), 10 mM MgCl2, at 37°C); Escherichia coli [Tan 2013]
- 0.0021 mM for tRNALeu (mutant E292A, pH 7.8, 37°C); Escherichia coli [Du 2003]
- 0.0022 mM for tRNAGAGLeu (pH 7.5, 37°C, recombinant mutant R668A/R672A); Escherichia coli [Yan 2015]
- 0.0022 mM for tRNAGAGLeu (pH 7.5, 37°C, recombinant wild-type enzyme); Escherichia coli [Yan 2015]
- 0.0022 mM for tRNALeu(UAA) (pH 7.5, 37°C, mutant enzyme T248V); Escherichia coli [Zhai 2005]
- 0.0022 mM for tRNALeuCUN (Escherichia coli derived substrate, pH 7.0, 37°C, recombinant mutant K600F); Homo sapiens [Lue 2007]
- 0.0023 mM for tRNAUAALeu (pH 7.8, 30°C, recombinant mutant K456A); Mesomycoplasma mobile [Yan 2015]
- 0.0024 mM for Ile-tRNALeu (mutant enzyme R286E, in 100 mM HEPES (pH 7.8), 10 mM MgCl2, at 37°C); Escherichia coli [Tan 2013]
- 0.0024 mM for L-leucine (pH 8.2, 45°C, mutant K152A); Giardia intestinalis [Zhou 2010a]
- 0.0024 mM for tRNAGAGLeu (pH 7.5, 37°C, recombinant mutant K671A); Escherichia coli [Yan 2015]
- 0.0024 mM for tRNAGAGLeu (pH 7.5, 37°C, recombinant mutant R672A); Escherichia coli [Yan 2015]
- 0.0024 mM for tRNALeu (aminoacylation reaction, mutant enzyme, pH 7.8, 37°C); Escherichia coli [Chen 2000]
- 0.0024 mM for tRNALeu (mutant E292S, pH 7.8, 37°C); Escherichia coli [Du 2003]
- 0.0024 mM for tRNALeu(UAA) (pH 7.5, 37°C, mutant enzyme T247S/T248S); Escherichia coli [Zhai 2005]
- 0.0025 mM for Ile-tRNALeu (mutant enzyme E184R, in 100 mM HEPES (pH 7.8), 10 mM MgCl2, at 37°C); Escherichia coli [Tan 2013]
- 0.0025 mM for tRNALeu (37°C, pH 7.8, mutant enzyme T25D); Escherichia coli [Xu 2004a]
- 0.0025 mM for tRNALeu (wild-type enzyme, pH 7.8, 37°C); Escherichia coli [Du 2003]
- 0.0025 mM for tRNAUAALeu (pH 7.8, 30°C, recombinant mutant K456E); Mesomycoplasma mobile [Yan 2015]
- 0.0026 mM for tRNALeu (37°C, pH 7.8, native enzyme); Escherichia coli [Xu 2004a]
- 0.0026 mM for tRNALeu (unfractionated substrate of E. coli); Phaseolus vulgaris [Souciet 1982]
- 0.0026 mM for tRNALeu(UAA) (pH 7.5, 37°C, mutant enzyme T247V); Escherichia coli [Zhai 2005]
- 0.0028 mM for L-leucine (37°C); Aquifex aeolicus [Zhu 2009]
- 0.0028 mM for tRNAGAGLeu (pH 7.5, 37°C, recombinant mutant R668A); Escherichia coli [Yan 2015]
- 0.0028 mM for tRNAGAGLeu (pH 7.5, 37°C, recombinant mutant R672E); Escherichia coli [Yan 2015]
- 0.0028 mM for tRNALeu(UAA) (mutant enzyme T252A, aminoacylation); Escherichia coli [Mursinna 2004]
- 0.0031 mM for tRNALeu (mutant E292Q, pH 7.8, 37°C); Escherichia coli [Du 2003]
- 0.0033 mM for tRNALeu (37°C, pH 7.8, mutant enzyme T252E); Escherichia coli [Xu 2004a]
- 0.00335 mM for Natrialba magadii tRNALeu(GAG) (isoform LeuRS2, in 20 mM Tris-HCl, pH 9.0, 3.5 M KCl, 30 mM MgCl2, 1 mM dithiohtreitol, at 40°C); Natrialba magadii [Fang 2014]
- 0.0035 mM for L-leucine (pH 8.2, 45°C, mutant Q154A); Giardia intestinalis [Zhou 2010a]
- 0.0035 mM for tRNALeu (37°C, pH 7.8, mutant enzyme V286stop); Aquifex aeolicus [Zheng 2004]
- 0.0035 mM for tRNALeu (pH 8.2, 45°C, mutant K142A); Giardia intestinalis [Zhou 2010a]
- 0.0036 mM for L-leucine (mutant enzyme T252A, aminoacylation); Escherichia coli [Mursinna 2004]
- 0.0036 mM for tRNALeu(UAA) (pH 7.5, 37°C, mutant enzyme T247A/T248A); Escherichia coli [Zhai 2005]
- 0.0038 mM for tRNALeu (pH 8.2, 45°C, mutant Q154A); Giardia intestinalis [Zhou 2010a]
- 0.004 mM for tRNALeu (mutants E292D and E292F, pH 7.8, 37°C); Escherichia coli [Du 2003]
- 0.004 mM for tRNALeu (pH 8.2, 45°C, mutant S153A); Giardia intestinalis [Zhou 2010a]
- 0.004 mM for tRNALeuUUR (human derived substrate, pH 7.0, 37°C, recombinant mutant K600R); Homo sapiens [Lue 2007]
- 0.004 mM for tRNALeuUUR (human derived substrate, pH 7.0, 37°C, recombinant wild-type enzyme); Homo sapiens [Lue 2007]
- 0.0041 mM for L-leucine; Saccharomyces cerevisiae [Yao 2008a]
- 0.0044 mM for tRNALeu(UAA) (pH 7.5, 37°C, mutant enzyme T247V/T248V); Escherichia coli [Zhai 2005]
- 0.0047 mM for tRNALeuU73 (tRNALeu isoacceptor, pH 7.5, 37°C); Haloferax volcanii [Soma 1999]
- 0.0049 mM for tRNALeu (pH 8.2, 45°C, mutant E167A); Giardia intestinalis [Zhou 2010a]
- 0.005 mM for tRNALeu (pH 8.2, 45°C, mutant K148A); Giardia intestinalis [Zhou 2010a]
- 0.0051 mM for tRNALeu (pH 8.2, 45°C, mutant K141A); Giardia intestinalis [Zhou 2010a]
- 0.0051 mM for tRNALeu (pH 8.2, 45°C, mutant K152A); Giardia intestinalis [Zhou 2010a]
- 0.0051 mM for tRNALeu (pH 8.2, 45°C, mutant K170A); Giardia intestinalis [Zhou 2010a]
- 0.0052 mM for tRNALeu (mutant enzyme R921A, at pH 8.2 and 30°C); Mycobacterium tuberculosis [Hu 2013]
- 0.0052 mM for tRNALeu (pH 8.2, 45°C, mutant K144A); Giardia intestinalis [Zhou 2010a]
- 0.00537 mM for L-leucine (pH 7.5, 65°C, mutant N96A); Pyrococcus horikoshii [Zhou 2010a]
- 0.0054 mM for L-leucine (mutant Y515A, pH 8.2, 45°C); Giardia intestinalis [Zhou 2009a]
- 0.0054 mM for L-leucine (mutant Y515E, pH 8.2, 45°C); Giardia intestinalis [Zhou 2009a]
- 0.0054 mM for L-leucine (mutant Y520H, pH 8.2, 45°C); Giardia intestinalis [Zhou 2009a]
- 0.0054 mM for tRNAGAGLeu (pH 7.5, 37°C, recombinant mutant R668E); Escherichia coli [Yan 2015]
- 0.00555 mM for L-leucine (pH 7.5, 65°C, mutant Y105A); Pyrococcus horikoshii [Zhou 2010a]
- 0.00559 mM for L-leucine (pH 7.5, 65°C, mutant I115A); Pyrococcus horikoshii [Zhou 2010a]
- 0.0056 mM for tRNALeu (pH 8.2, 45°C, recombinant mutant T341A); Giardia intestinalis [Zhou 2010b]
- 0.00569 mM for L-leucine (pH 7.5, 65°C, mutant I104A); Pyrococcus horikoshii [Zhou 2010a]
- 0.0057 mM for L-leucine (pH 7.5, 65°C, mutant K100A/Y109A); Pyrococcus horikoshii [Zhou 2010a]
- 0.0057 mM for tRNALeu (pH 8.2, 45°C, recombinant mutant D444A); Giardia intestinalis [Zhou 2010b]
- 0.0058 mM for L-leucine (37°C, pH 7.6, leucylation, DELTAChcLeuRS (a C-terminal 89-amino acid truncated enzyme form)); Homo sapiens [Ling 2005]
- 0.0058 mM for tRNAGAGLeu (pH 7.5, 37°C, recombinant mutant R668E/R672E); Escherichia coli [Yan 2015]
- 0.00581 mM for L-leucine (pH 7.5, 65°C, mutant V108A); Pyrococcus horikoshii [Zhou 2010a]
- 0.0059 mM for L-leucine (mutant lacking residues Q281 to D294, 45°C); Giardia intestinalis [Zhou 2009b]
- 0.0059 mM for tRNALeu (pH 8.2, 45°C, mutant D173A); Giardia intestinalis [Zhou 2010a]
- 0.0059 mM for tRNALeu (pH 8.2, 45°C, recombinant mutant T341R); Giardia intestinalis [Zhou 2010b]
- 0.00592 mM for L-leucine (pH 7.5, 65°C, mutant D98A); Pyrococcus horikoshii [Zhou 2010a]
- 0.00592 mM for L-leucine (pH 7.5, 65°C, wild-type enzyme); Pyrococcus horikoshii [Zhou 2010a]
- 0.006 mM for L-leucine (aminoacylation reaction, pH 7.8, 60°C); Aquifex aeolicus [Xu 2002]
- 0.006 mM for L-leucine (mutant Y520A, pH 8.2, 45°C); Giardia intestinalis [Zhou 2009a]
- 0.006 mM for L-leucine (pH 6.8, 65°C, recombinant wild-type enzyme); Aquifex aeolicus [Ma 2006]
- 0.006 mM for tRNALeuUUR (human derived substrate, pH 7.0, 37°C, recombinant mutant K600F); Homo sapiens [Lue 2007]
- 0.0061 mM for L-leucine (wild-type, pH 8.2, 45°C); Giardia intestinalis [Zhou 2009a]
- 0.0061 mM for tRNALeu (wild-type, 45°C); Giardia intestinalis [Zhou 2009b]
- 0.00618 mM for L-leucine (pH 7.5, 65°C, mutant E113A); Pyrococcus horikoshii [Zhou 2010a]
- 0.00623 mM for L-leucine (pH 7.5, 65°C, mutant E114A); Pyrococcus horikoshii [Zhou 2010a]
- 0.0063 mM for L-leucine (pH 7.5, 65°C, mutant K100A/Y105A); Pyrococcus horikoshii [Zhou 2010a]
- 0.00636 mM for L-leucine (pH 7.5, 65°C, mutant T118A); Pyrococcus horikoshii [Zhou 2010a]
- 0.0064 mM for L-leucine (65°C, recombinant His6-tagged enzyme); Aquifex aeolicus [Ling 2004]
- 0.0064 mM for L-leucine (65°C, wild-type enzyme); Aquifex aeolicus [Ling 2004]
- 0.0064 mM for L-leucine (aminoacylation reaction, pH 7.8, 37°C); Aquifex aeolicus [Xu 2002]
- 0.0071 mM for tRNALeu (pH 8.2, 45°C, mutant W155A); Giardia intestinalis [Zhou 2010a]
- 0.00721 mM for L-leucine (pH 7.5, 65°C, mutant D121A); Pyrococcus horikoshii [Zhou 2010a]
- 0.0075 mM for L-leucine (37°C, pH 7.6, leucylation, full-length enzyme); Homo sapiens [Ling 2005]
- 0.0077 mM for L-leucine (mutant Y520E, pH 8.2, 45°C); Giardia intestinalis [Zhou 2009a]
- 0.0077 mM for L-leucine (mutant lacking residues S295 to L304, 45°C); Giardia intestinalis [Zhou 2009b]
- 0.00773 mM for Natrialba magadii tRNALeu(GAG) (isoform LeuRS1, in 20 mM Tris-HCl, pH 9.0, 3.5 M KCl, 30 mM MgCl2, 1 mM dithiohtreitol, at 40°C); Natrialba magadii [Fang 2014]
- 0.008 mM for L-Leu; Euglena gracilis [Imbault 1981]
- 0.008 mM for L-leucine (mutant Y515K, pH 8.2, 45°C); Giardia intestinalis [Zhou 2009a]
- 0.008 mM for tRNALeu (pH 8.2, 45°C, recombinant mutant R338A); Giardia intestinalis [Zhou 2010b]
- 0.0081 mM for tRNALeu (pH 8.2, 45°C, mutant K166A); Giardia intestinalis [Zhou 2010a]
- 0.0082 mM for tRNALeu (mutant lacking residues S295 to L304, 45°C); Giardia intestinalis [Zhou 2009b]
- 0.0083 mM for L-leucine (recombinant enzyme complex, 65°C); Aquifex aeolicus [Gouda 2002b]
- 0.0083 mM for tRNALeu (mutant enzyme L949A, at pH 8.2 and 30°C); Mycobacterium tuberculosis [Hu 2013]
- 0.0083 mM for tRNALeu (pH 8.2, 45°C, mutant E165A); Giardia intestinalis [Zhou 2010a]
- 0.00843 mM for L-leucine (isoform LeuRS1, in 20 mM Tris-HCl, pH 9.0, 3.5 M KCl, 30 mM MgCl2, 1 mM dithiohtreitol, at 40°C); Natrialba magadii [Fang 2014]
- 0.00854 mM for L-leucine (pH 7.5, 65°C, mutant R106A); Pyrococcus horikoshii [Zhou 2010a]
- 0.00871 mM for L-leucine (pH 7.5, 65°C, mutant W103A); Pyrococcus horikoshii [Zhou 2010a]
- 0.00891 mM for L-leucine (pH 7.5, 65°C, mutant K100A); Pyrococcus horikoshii [Zhou 2010a]
- 0.009 mM for L-leucine (wild-type, 45°C); Giardia intestinalis [Zhou 2009b]
- 0.00902 mM for L-leucine (pH 7.5, 65°C, mutant Y109A); Pyrococcus horikoshii [Zhou 2010a]
- 0.0092 mM for L-isoleucyl-tRNALeu (wild-type, pH 7.5, 37°C); Giardia intestinalis [Zhou 2009a]
- 0.0092 mM for tRNALeu (mutant enzyme V910P, at pH 8.2 and 30°C); Mycobacterium tuberculosis [Hu 2013]

Enzyme: EC 6.1.1.4: leucine-tRNA ligase.

References:
[Wright 1981] Wright, H.T.; Nurse, K.C.; Goldstein, D.J. Naldixic acid, oxolinic acid, and novobiocin inhibit yeast glycyl- and leucyl-transfer RNA synthetases (1981), Science, 213, 455-456.
[Chirikjian 1973] Chirikjian, J.G.; Kanagalingam, K.; Lau, E.; Fresco, J.R. Purification and properties of leucyl-tRNA synthetase from bakers' yeast (1973), J. Biol. Chem., 248, 1074-1079.
[Lin 1975] Lin, C.S.; Irwin, R.; Chirikjian, J.G. Kinetic studies of leucyl transfer RNA synthetase from bakers' yeast. Order of addition of substrates and release of products (1975), J. Biol. Chem., 250, 9299-9303.
[Imbault 1981] Imbault, P.; Colas, B.; Sarantoglou, V.; Boulanger, Y.; Weil, J.H. Chloroplast leucyl-tRNA synthetase from Euglena gracilis. Purification, kinetic analysis, and structural characterization (1981), Biochemistry, 20, 5855-5859.
[Sarantoglou 1981] Sarantoglou, V.; Imbault, P.; Weil, J.H. Purification of Euglena gracilis cytoplasmic leucyl tRNA synthetase (1981), Plant Sci. Lett., 22, 291-297.
[Souciet 1982] Souciet, G.; Dietrich, A.; Colas, B.; Razafimahatratra, P.; Weil, J.H. Purification and properties of chloroplast leucyl-tRNA synthetase from a higher plant. Phaseolus vulgaris (1982), J. Biol. Chem., 257, 9598-9604.
[Chen 2000] Chen, J.F.; Guo, N.N.; Li, T.; Wang, E.D.; Wang, Y.L. CP1 domain in Escherichia coli leucyl-tRNA synthetase is crucial for its editing function (2000), Biochemistry, 39, 6726-6731.
[Gouda 2002b] Gouda, M.; Yokogawa, T.; Asahara, H.; Nishikawa, K. Leucyl-tRNA synthetase from the extreme thermophile Aquifex aeolicus has a heterodimeric quaternary structure (2002), FEBS Lett., 518, 139-143.
[Xu 2002] Xu, M.G.; Chen, J.F.; Martin, F.; Zhao, M.W.; Eriani, G.; Wang, E.D. Leucyl-tRNA synthetase consisting of two subunits from hyperthermophilic bacteria Aquifex aeolicus (2002), J. Biol. Chem., 277, 41590-41596.
[Soma 1999] Soma, A.; Uchiyama, K.; Sakamoto, T.; Maeda, M.; Himeno, H. Unique recognition style of tRNA(Leu) by Haloferax volcanii leucyl-tRNA synthetase (1999), J. Mol. Biol., 293, 1029-1038.
[Du 2003] Du, X.; Wang, E.D. E292 is important for the aminoacylation activity of Escherichia coli leucyl-tRNA synthetase (2003), J. Protein Chem., 22, 71-76.
[Chen 1999] Chen, J.; Li, Y.; Wang, E.; Wang, Y. High-level expression and single-step purification of leucyl-tRNA synthetase from Escherichia coli (1999), Protein Expr. Purif., 15, 115-120.
[Xu 2004a] Xu, M.G.; Li, J.; Du, X.; Wang, E.D. Groups on the side chain of T252 in Escherichia coli leucyl-tRNA synthetase are important for discrimination of amino acids and cell viability (2004), Biochem. Biophys. Res. Commun., 318, 11-16.
[Mursinna 2004] Mursinna, R.S.; Lee, K.W.; Briggs, J.M.; Martinis, S.A. Molecular dissection of a critical specificity determinant within the amino acid editing domain of leucyl-tRNA synthetase (2004), Biochemistry, 43, 155-165.
[Zhai 2005] Zhai, Y.; Martinis, S.A. Two conserved threonines collaborate in the Escherichia coli leucyl-tRNA synthetase amino acid editing mechanism (2005), Biochemistry, 44, 15437-15443.
[Zhao 2005] Zhao, M.W.; Zhu, B.; Hao, R.; Xu, M.G.; Eriani, G.; Wang, E.D. Leucyl-tRNA synthetase from the ancestral bacterium Aquifex aeolicus contains relics of synthetase evolution (2005), EMBO J., 24, 1430-1439.
[Xu 2004b] Xu, M.G.; Zhao, M.W.; Wang, E.D. Leucyl-tRNA synthetase from the hyperthermophilic bacterium Aquifex aeolicus recognizes minihelices (2004), J. Biol. Chem., 279, 32151-32158.
[Ling 2005] Ling, C.; Yao, Y.N.; Zheng, Y.G.; Wei, H.; Wang, L.; Wu, X.F.; Wang, E.D. The C-terminal appended domain of human cytosolic leucyl-tRNA synthetase is indispensable in its interaction with arginyl-tRNA synthetase in the multi-tRNA synthetase complex (2005), J. Biol. Chem., 280, 34755-34763.
[Sohm 2004] Sohm, B.; Sissler, M.; Park, H.; King, M.P.; Florentz, C. Recognition of human mitochondrial tRNALeu(UUR) by its cognate leucyl-tRNA synthetase (2004), J. Mol. Biol., 339, 17-29.
[Zheng 2004] Zheng, Y.G.; Wei, H.; Ling, C.; Martin, F.; Eriani, G.; Wang, E.D. Two distinct domains of the beta subunit of Aquifex aeolicus leucyl-tRNA synthetase are involved in tRNA binding as revealed by a three-hybrid selection (2004), Nucleic Acids Res., 32, 3294-3303.
[Ling 2004] Ling, C.; Zheng, Y.G.; Wang, E.D. High-level expression and single-step purification of leucyl-tRNA synthetase from Aquifex aeolicus (2004), Protein Expr. Purif., 36, 146-149.
[Ma 2006] Ma, J.J.; Zhao, M.W.; Wang, E.D. Split leucine-specific domain of leucyl-tRNA synthetase from the hyperthermophilic bacterium Aquifex aeolicus (2006), Biochemistry, 45, 14809-14816.
[Zhai 2007] Zhai, Y.; Nawaz, M.H.; Lee, K.W.; Kirkbride, E.; Briggs, J.M.; Martinis, S.A. Modulation of substrate specificity within the amino acid editing site of leucyl-tRNA synthetase (2007), Biochemistry, 46, 3331-3337.
[Lue 2007] Lue, S.W.; Kelley, S.O. A single residue in leucyl-tRNA synthetase affecting amino acid specificity and tRNA aminoacylation (2007), Biochemistry, 46, 4466-4472.
[Fukunaga 2007] Fukunaga, R.; Yokoyama, S. The C-terminal domain of the archaeal leucyl-tRNA synthetase prevents misediting of isoleucyl-tRNA(Ile) (2007), Biochemistry, 46, 4985-4996.
[Vu 2007] Vu, M.T.; Martinis, S.A. A unique insert of leucyl-tRNA synthetase is required for aminoacylation and not amino acid editing (2007), Biochemistry, 46, 5170-5176.
[Hsu 2006] Hsu, J.L.; Rho, S.B.; Vannella, K.M.; Martinis, S.A. Functional divergence of a unique C-terminal domain of leucyl-tRNA synthetase to accommodate its splicing and aminoacylation roles (2006), J. Biol. Chem., 281, 23075-23082.
[Praetorius-Ibba 2007] Praetorius-Ibba, M.; Hausmann, C.D.; Paras, M.; Rogers, T.E.; Ibba, M. Functional association between three archaeal aminoacyl-tRNA synthetases (2007), J. Biol. Chem., 282, 3680-3687.
[Nawaz 2007] Nawaz, M.H.; Pang, Y.L.; Martinis, S.A. Molecular and functional dissection of a putative RNA-binding region in yeast mitochondrial leucyl-tRNA synthetase (2007), J. Mol. Biol., 367, 384-394.
[Zhu 2007] Zhu, B.; Zhao, M.W.; Eriani, G.; Wang, E.D. A present-day aminoacyl-tRNA synthetase with ancestral editing properties (2007), RNA, 13, 15-21.
[Yao 2008a] Yao, P.; Zhou, X.L.; He, R.; Xue, M.Q.; Zheng, Y.G.; Wang, Y.F.; Wang, E.D. Unique residues crucial for optimal editing in yeast cytoplasmic Leucyl-tRNA synthetase are revealed by using a novel knockout yeast strain (2008), J. Biol. Chem., 283, 22591-22600.
[Zhou 2008] Zhou, X.L.; Zhu, B.; Wang, E.D. The CP2 domain of leucyl-tRNA synthetase is crucial for amino acid activation and post-transfer editing (2008), J. Biol. Chem., 283, 36608-36616.
[Yao 2008b] Yao, P.; Zhu, B.; Jaeger, S.; Eriani, G.; Wang, E.D. Recognition of tRNALeu by Aquifex aeolicus leucyl-tRNA synthetase during the aminoacylation and editing steps (2008), Nucleic Acids Res., 36, 2728-2738.
[Zhou 2009a] Zhou, X.L.; Wang, E.D. Two tyrosine residues outside the editing active site in Giardia lamblia leucyl-tRNA synthetase are essential for the post-transfer editing (2009), Biochem. Biophys. Res. Commun., 386, 510-515.
[Zhou 2009b] Zhou, X.L.; Yao, P.; Ruan, L.L.; Zhu, B.; Luo, J.; Qu, L.H.; Wang, E.D. A unique insertion in the CP1 domain of Giardia lamblia leucyl-tRNA synthetase (2009), Biochemistry, 48, 1340-1347.
[Zhu 2009] Zhu, B.; Yao, P.; Tan, M.; Eriani, G.; Wang, E. tRNA-independent pretransfer editing by class I leucyl-tRNA synthetase (2009), J. Biol. Chem., 284, 3418-3424.
[Zhou 2010a] Zhou, X.L.; Wang, M.; Tan, M.; Huang, Q.; Eriani, G.; Wang, E.D. Functional characterization of leucine-specific domain 1 from eukaryal and archaeal leucyl-tRNA synthetases (2010), Biochem. J., 429, 505-513.
[Zhou 2010b] Zhou, X.L.; Tan, M.; Wang, M.; Chen, X.; Wang, E.D. Post-transfer editing by a eukaryotic leucyl-tRNA synthetase resistant to the broad-spectrum drug AN2690 (2010), Biochem. J., 430, 325-333.
[Gudzera 2010] Gudzera, O.; Yaremchuk, A.; Tukalo, M. Functional role of C-terminal domain of Thermus thermophilus leucyl-tRNA synthetase (2010), Biopolym. Cell, 26, 478-485.
[Ding 2011] Ding, D.; Meng, Q.; Gao, G.; Zhao, Y.; Wang, Q.; Nare, B.; Jacobs, R.; Rock, F.; Alley, M.R.; Plattner, J.J.; Chen, G.; Li, D.; Zhou, H. Design, synthesis, and structure-activity relationship of Trypanosoma brucei leucyl-tRNA synthetase inhibitors as antitrypanosomal agents (2011), J. Med. Chem., 54, 1276-1287.
[Chen 2011] Chen, X.; Ma, J.J.; Tan, M.; Yao, P.; Hu, Q.H.; Eriani, G.; Wang, E.D. Modular pathways for editing non-cognate amino acids by human cytoplasmic leucyl-tRNA synthetase (2011), Nucleic Acids Res., 39, 235-247.
[Tan 2013] Tan, M.; Zhu, B.; Liu, R.J.; Chen, X.; Zhou, X.L.; Wang, E.D. Interdomain communication modulates the tRNA-dependent pre-transfer editing of leucyl-tRNA synthetase (2013), Biochem. J., 449, 123-131.
[Hu 2013] Hu, Q.H.; Huang, Q.; Wang, E.D. Crucial role of the C-terminal domain of Mycobacterium tuberculosis leucyl-tRNA synthetase in aminoacylation and editing (2013), Nucleic Acids Res., 41, 1859-1872.
[Fang 2014] Fang, Z.P.; Wang, M.; Ruan, Z.R.; Tan, M.; Liu, R.J.; Zhou, M.; Zhou, X.L.; Wang, E.D. Coexistence of bacterial leucyl-tRNA synthetases with archaeal tRNA binding domains that distinguish tRNALeu in the archaeal mode (2014), Nucleic Acids Res., 42, 5109-5124.
[Yan 2015] Yan, W.; Ye, Q.; Tan, M.; Chen, X.; Eriani, G.; Wang, E.D. Modulation of aminoacylation and editing properties of leucyl-tRNA synthetase by a conserved structural module (2015), J. Biol. Chem., 290, 12256-12267 .
[Kumar 2015] Kumar, M.; Kumar, S.A.; Dimkovikj, A.; Baykal, L.N.; Banton, M.J.; Outlaw, M.M.; Polivka, K.E.; Hellmann-Whitaker, R.A. Zinc is the molecular switch that controls the catalytic cycle of bacterial leucyl-tRNA synthetase (2015), J. Inorg. Biochem., 142, 59-67 .
[Dulic 2018] Dulic, M.; Cvetesic, N.; Zivkovic, I.; Palencia, A.; Cusack, S.; Bertosa, B.; Gruic-Sovulj, I. Kinetic origin of substrate specificity in post-transfer editing by leucyl-tRNA synthetase (2018), J. Mol. Biol., 430, 1-16 .
[Huang 2014] Huang, Q.; Zhou, X.L.; Hu, Q.H.; Lei, H.Y.; Fang, Z.P.; Yao, P.; Wang, E.D. A bridge between the aminoacylation and editing domains of leucyl-tRNA synthetase is crucial for its synthetic activity (2014), RNA, 20, 1440-1450 .